MNXR111226: reaction in the MetaNetX namespace

Reaction: UDP + G13029 = UDP-N-acetyl-D-glucosamine + G10818
Not balanced or not checked.
Compounds:
- UDP (MNXM1102130; keggG:G10619)
- G13029 (MNXM9340; keggG:G13029)
- UDP-N-acetyl-D-glucosamine (MNXM736712; keggG:G10610)
- G10818 (MNXM9305; keggG:G10818)
EC numbers: 2.4.1.-

The same reaction in each source database:
- KEGG R07624: UDP-N-acetyl-D-glucosamine + G10818 <=> UDP + G13029
